D-ornithine 4,5-aminomutase subunit alpha
KEGG ortholog K17899
Symbol: oraS
EC: 5.4.3.5

Reactions catalysed:
D-Ornithine <=> (2R,4S)-2,4-Diaminopentanoate (R02461)

Pathways:
D-Amino acid metabolism (map00470)
Metabolic pathways (map01100)

Functional classification:
Enzymes > 5. Isomerases > 5.4  Intramolecular transferases > 5.4.3  Transferring amino groups > 5.4.3.5  D-ornithine 4,5-aminomutase

Cross-references:
GO: 0047831

References:
Wolthers KR et al. Large-scale domain dynamics and adenosylcobalamin reorientation orchestrate radical catalysis in ornithine 4,5-aminomutase. J Biol Chem 285:13942-50 (2010) doi:10.1074/jbc.M109.068908
